Organism: Pseudomonas fluorescens Pf-5
Source: RegPrecise 3
Regulator type: Transcription factor
Size: 2 genes in 2 operons
Method: comparative genomics reconstruction; positions are relative to the first gene's start codon

Regulated operons:
Operon PF00583
  Site: AAGTGGTCTG-(13)-AATTGGCCTG-(6)-TCCGCCACTC at -118 (score 9.4)
  PF00583 (PFL_2438): acetyltransferase, GNAT family
Operon PF03594
  Site: AAGTGGTCTG-(13)-ATGTGGCTCG-(6)-TAGTCCATCC at -116 (score 10.1)
  PF03594 (PFL_0755): Putative pyridoxine transport protein

Regulon: PdxR regulon
Biological process: Pyridoxine/pyridoxal homeostasis
Regulator family: GntR/MocR
Regulator locus tag: PFL_0754
Regulog: PdxR - Pseudomonadaceae
